Pkd1l1 (MGI:MGI:2156538)
GO-CAM causal activity model. Organism: Mus musculus.

Annotated activities:
- Pkd1l1 acts causally upstream of or within left/right pattern formation [mutant phenotype: PMID 20080492]
- Pkd1l1 acts causally upstream of or within determination of left/right symmetry [mutant phenotype: PMID 25807483]
- Pkd1l1 acts causally upstream of or within heart development [mutant phenotype: PMID 25807483]